SAM regulon
Desulfovibrio desulfuricans G20, RegPrecise 3

Biological process: Methionine biosynthesis
Effector: S-adenosylmethionine
Regulator family: RF00162
Regulog: SAM - Desulfovibrionales
Regulator type: RNA regulatory element
Size: 1 genes in 1 operons
Method: comparative genomics reconstruction; positions are relative to the first gene's start codon

Regulated operons:
Operon Dde_2470
  Element: ACTCATGAAGAGGAC... at -291 (score 51.4)
  Dde_2470: Hypothetical protein
